Relations of Homo sapiens C1S in Comparative Toxicogenomics Database, through Pathway Commons
Pathway Commons computed the links between genes from records about chemicals. Many just mean that two genes share a chemical or a treatment in the cited papers.

C1S controls consumption of 4-nitroaniline [PMID 3495295].
C1S has its expression controlled by IL1B; INS [PMID 28628672]; NOG [PMID 27188386].
C1S has its state changed by ABCG2 [PMID 23896426, 37660740]; AGL [PMID 24700805, 24802182]; AHR [PMID 8738555, 24802182]; ATOX1 [PMID 23896426, 32278528]; ATP7A [PMID 11350187, 14985339, 15467011, 15923132, 21336677, 23345593 and 5 more]; ATP7B [PMID 16549536, 23896426, 24368744, 24522273, 32278528]; CA1 [PMID 23720494, 23896426]; CLDN3 [PMID 23053666, 23896426]; CLDN4 [PMID 23053666, 23896426]; DEK [PMID 24802182, 28558019]; EGF [PMID 1502195, 23896426]; ESR1 [PMID 23896426, 24802182, 31520823, 31689473]; FAM66C [PMID 24802182, 34418280]; FGF21 [PMID 15902306, 24802182]; G3BP1 [PMID 24802182, 35945655]; GCLC [PMID 23896426]; HNF1B [PMID 24802182, 32623698]; HSPA1B [PMID 16513158, 23896426]; IFNA1 [PMID 16005709, 23896426]; IFNA13 [PMID 16005709, 23896426]; IFNG [PMID 19306086, 23896426]; IGF1 [PMID 24802182, 29330302]; IL1A [PMID 1502195, 9278552, 23896426]; IL1B [PMID 1502195, 23896426]; IL6 [PMID 16513158, 20471814, 21333594, 23896426].
C1S has its state changed by INS [PMID 3511099, 7956951, 8725009, 8895337, 9589670, 11162573 and 20 more]; KCND2 [PMID 24802182, 34418280]; LEP [PMID 10965932, 23896426]; LPL [PMID 20628023, 24802182]; MCOLN1 [PMID 20864526, 23896426]; MIR182 [PMID 22045813, 23896426]; MIR183 [PMID 22045813, 23896426]; MIR23B [PMID 24802182, 34418280]; MIR96 [PMID 22045813, 23896426]; MT1A [PMID 22995156, 23896426]; MT2A [PMID 20303360, 21328412, 23896426]; MTHFR [PMID 23896426, 24583748]; NAT2 [PMID 24802182]; NBDY [PMID 23720494, 23896426]; NGB [PMID 19154338, 23896426]; NR0B2 [PMID 22062806, 24802182]; NR1I2 [PMID 24204015, 24802182, 26616219]; NUPR1 [PMID 16822955, 24802182]; PKM [PMID 22574221, 24802182]; PON2 [PMID 16185677, 24802182]; PPARA [PMID 20404010, 24802182]; PPARG [PMID 24802182, 32623698]; PPCDC [PMID 23720494, 23896426]; PSEN1 [PMID 21239495, 23896426]; RBP4 [PMID 24802182, 31228551].
C1S has its state changed by RETN [PMID 14671216, 24802182]; RNASEL [PMID 24651439, 24802182]; SCO1 [PMID 21563821, 23896426]; SCO2 [PMID 21563821, 23345593, 23896426]; SELENBP1 [PMID 23720494, 23896426]; SGK2 [PMID 24204015, 24802182]; SLC11A2 [PMID 12388109, 19306086, 22562489, 23896426, 28904291]; SLC2A1 [PMID 21265952, 23615963, 24802182]; SLC30A1 [PMID 18615482, 23896426]; SLC30A2 [PMID 17065149, 17126599, 17349999, 19494234, 19496757, 23896426]; SLC30A3 [PMID 17349999, 23896426]; SLC30A5 [PMID 17234632, 23896426]; SLC30A8 [PMID 16984975, 23896426]; SLC31A1 [PMID 23896426, 25594011, 32278528]; SLC31A2 [PMID 23896426, 24522273]; SLC39A1 [PMID 11301334, 12888280, 14525987, 15322118, 17126599, 23896426 and 1 more]; SLC39A14 [PMID 23896426, 28904291]; SLC39A4 [PMID 12801924, 14709598, 15322118, 17126599, 17202136, 23896426]; SLC39A6 [PMID 12839489, 17126599, 18272141, 23896426]; SLC39A8 [PMID 18390834, 22345571, 23896426, 26102734, 34822840]; SLC47A1 [PMID 23896426, 27871888]; SLC47A2 [PMID 23896426, 27871888]; SLC5A1 [PMID 23927891, 24802182]; SLC8A1 [PMID 10329968, 23896426]; SMIM1 [PMID 23720494, 23896426].
C1S has its state changed by TNF [PMID 7532385, 7956951, 16513158, 19306086, 20943792, 22345571 and 2 more]; TRPM7 [PMID 23896426, 30770447, 32080757]; TRPV5 [PMID 23896426, 23968883]; TRPV6 [PMID 21146870, 23896426, 23968883]; YWHAZ [PMID 24802182, 35945655].
C1S is affected by 17beta-estradiol [PMID 19619570]; 2,3,7,8-tetrachlorodibenzodioxine [PMID 11752688, 16054898, 19619570, 19770486, 20106945, 21632981 and 1 more]; 2-aminothiophenol [PMID 8435078]; 3-isobutyl-1-methyl-7H-xanthine [PMID 28628672]; 5-aza-2'-deoxycytidine [PMID 21095227]; Arsenic [PMID 25304211]; BKM120 [PMID 36139627]; Copper [PMID 20971185, 24690739]; D-penicillamine [PMID 8435078]; Dasatinib [PMID 20579391]; Glucose [PMID 24802182]; N(alpha)-methyl-L-tryptophan [PMID 31054353]; Vitamin E [PMID 19244175]; Zinc deficiency; acrolein [PMID 32699268]; acrylamide [PMID 32763439]; aflatoxin B1 [PMID 20106945]; aldehyde [PMID 25014914]; all-trans-retinoic acid [PMID 23830798]; alpha-pinene [PMID 32699268]; azoxystrobin [PMID 33512557]; benzene [PMID 33064461]; benzo[a]pyrene [PMID 20106945, 21632981, 22228805, 22316170, 23735875, 26238291 and 1 more]; bis(2-ethylhexyl) phthalate [PMID 28412506]; bisphenol A [PMID 28628672, 29275510].
C1S is affected by bisphenol F [PMID 28628672]; butanal [PMID 26079696]; cadmium atom; calcitriol [PMID 26485663]; cisplatin [PMID 27392435]; cobalt dichloride [PMID 19376846]; copper(II) oxide [PMID 22077320]; copper(II) sulfate [PMID 19549813]; crocidolite asbestos [PMID 29553831]; cyclosporin A [PMID 19770486, 20106945, 25562108, 27989131]; deguelin [PMID 33512557]; dexamethasone [PMID 28628672]; disulfiram [PMID 24690739]; dorsomorphin [PMID 27188386]; doxorubicin [PMID 29803840]; fluoride salt [PMID 25556215]; formaldehyde [PMID 23649840, 28937961]; gold molecular entity [PMID 34973136]; indometacin [PMID 28628672]; isotretinoin [PMID 20436886]; lead(0) [PMID 28903495]; mercury dibromide [PMID 26272509, 27188386]; methylmercury chloride [PMID 28001369]; nickel atom [PMID 25583101]; nickel sulfate [PMID 22714537].
C1S is affected by ozone [PMID 32699268]; p-chloromercuribenzoic acid [PMID 26272509, 27188386]; pentanal [PMID 26079696]; perfluorooctanoic acid [PMID 18467677, 19162173, 20936131, 37738295]; phenylmercury acetate [PMID 26272509, 27188386]; propanal [PMID 26079696]; rotenone [PMID 33512557]; silicon dioxide [PMID 23806026, 25895662]; sodium arsenite [PMID 22714537, 25879800, 34032870]; sotorasib [PMID 36139627]; sunitinib [PMID 31533062]; trametinib [PMID 36139627]; valproic acid [PMID 23179753, 25979313, 29154799]; volatile organic compound [PMID 32699268]; zoledronic acid [PMID 24714768].
C1S is in a complex with C4A; C4B.